Pathway figure: Routes of antimicrobial activity of nitrogen-containing bisphosphonate (N-BP) via effects on the mevalonate pathway in alveolar macrophages
Paper: Bisphosphonate drugs have actions in the lung and inhibit the mevalonate pathway in alveolar macrophages. Marcia A Munoz, et al. eLife. 2021;10:e72430. PMC8718110, F4
Text mining of the figure suggests these Homo sapiens genes: IFNA1, MSX2, NUBP1, TP63, COASY, IL1B

Caption: Inhibition of farnesyl diphosphate (FPP) synthase by N-BP prevents the biosynthesis of isoprenoid lipids required for normal protein prenylation (step 1). Lack of prenylation leads to enhanced inflammasome activation and increased IL-1β release in response to bacterial endotoxin, boosting the initial inflammatory response and pathogen clearance. Lack of isoprenoid biosynthesis may also hinder the propagation of intracellular pathogens that depend on the host cells' mevalonate pathway. Inhibition of FPP synthase by N-BP causes the accumulation of isopentenyl diphosphate (IPP)/dimethylallyl diphosphate (DMAPP) phosphoantigens (step 2) capable of triggering activation and proliferation of human Vγ9VδT cells with antimicrobial activity. Inhibition of FPP synthase by N-BP may also mimic the endogenous antiviral effect of 25-hydroxycholesterol (25HC), one of the routes by which IFN signalling suppresses the flux through the mevalonate pathway.
